Pathway figure: Proinflammatory signaling that occurs during viral infection and mechanisms through which R-BHB inhibits this signaling
Paper: COVID-19: Proposing a Ketone-Based Metabolic Therapy as a Treatment to Blunt the Cytokine Storm. Patrick C. Bradshaw, et al. Oxid Med Cell Longev. 2020;2020:6401341. PMC7519203, F8
Automatic matches of the figure's words to Homo sapiens gene names (unchecked): MYD88, IRAK1, FADD, MAVS, NOD2, TXNIP, PTMS, NLRP3, TLR8, TLR7, TRAF6, OGT, STAT3, VV, IRF3

Caption: Proinflammatory signaling that occurs during viral infection and mechanisms through which R-BHB inhibits this signaling. (a) The ACE system. (b) The mechanism by which R-BHB inhibits the NLRP3 inflammasome is unknown. Four possible mechanisms are shown. (c) The hexosamine biosynthesis pathway is required to initiate an effective antiviral innate immune response, but its increased activity can also stimulate a cytokine storm. Abbreviations: 6PGDL: 6-phosphonoglocono-D-lactone; 6PG: 6-phosphogluconate; ACE2: angiotensin-converting enzyme 2; ACE: angiotensin-converting enzyme; ANG (1-9): angiotensin (1-9); ANG (1-7): angiotensin (1-7), a vasodilator; ANG II: angiotensin II, a vasoconstrictor; ANG III: angiotensin III, a metabolite of ANG II; BRCC3: Lys-63-specific deubiquitinase BRCC36; CARD: caspase recruitment domain; CLIC: chloride intracellular channel protein; F1,6BP: fructose 1,6-bisphosphate; F6P: fructose 6-phosphate; FADD: fas-associated protein with death domain; GlcNAc: G,N-acetylglucosamine; G3P: glyceraldehyde 3-phosphate; G6P: glucose 6-phosphate; GlcN-6P: glucosamine-6-phosphate; GlcNAc-6P: N-acetyl glucosamine-6-phosphate; GlcNAc-1p: N-acetyl glucosamine-1-phosphate; HBP: hexosamine biosynthesis pathway; IKKε: IκB kinase ε; IL-1R: interleukin-1 receptor; IRAK-1 and IRAK-4: interleukin-1 receptor kinases 1 and 4; IRF3 and IRF5: IFN-regulatory factors 3 and 5; JNK1: c-Jun N-terminal protein kinase 1; K63-Ub: K63-linked polyubiquitin binding; MasR: Mas receptor; MAVS: mitochondrial antiviral signaling protein; MDA5: melanoma differentiation-associated gene 5; MyD88: myeloid differentiation primary response 88; NF-κB: nuclear factor kappa-light-chain-enhancer of activated B cells; NLRP3: NOD-, LRR-, and pyrin domain-containing protein 3; NOD1 and NOD2: nucleotide-binding oligomerization domain-containing proteins 1 and 2; OGT: O-linked N-acetylglucosamine (GlcNAc) transferase; P2X7: P2X purinoceptor 7; PDPK: phosphoinositide-dependent kinase-1; PPP: pentose phosphate pathway; PTMs: posttranslational modifications; R5P: ribose 5-phosphate; RIG-1: retinoic acid-inducible gene I; S7P: sedoheptulose 7-phosphate; SERCA: sarcoplasmic/endoplasmic reticulum Ca2+-ATPase; STAT3: signal transducer and activator of transcription 3; TBK-1: TANK-binding kinase 1; TLR: toll-like receptor; TNFR: tumor necrosis factor receptor; TRAF6: tumor necrosis factor receptor- (TNFR-) associated factor 6; TRIF: TIR domain-containing adapter-inducing interferon β; TRX: thioredoxin; TXNIP: thioredoxin-interacting protein; UDP-GlcNAc: uridine diphosphate N-acetylglucosamine.
